Glycosylphosphatidylinositol (GPI)-anchor biosynthesis in Yarrowia lipolytica
Subsystem of iYali, a genome-scale metabolic model of Yarrowia lipolytica. It holds 7 reactions and 9 genes.

1. GPI-anchor assembly, step 2 (y000518), EC 3.5.1.89
   6-(N-acetyl-alpha-D-glucosaminyl)-1-phosphatidyl-1D-myo-inositol + H2O ⇌ 6-(alpha-D-glucosaminyl)-1-phosphatidyl-1D-myo-inositol + acetate + H+  (endoplasmic reticulum)
   Genes: YALI0E21934g
   Evidence: PMID 10085243
   Note: Reaction included due to orthology with S. cerevisiae gene, added by getModelFromHomology

2. acylation of GPI inositol at 2 position, GPI-anchor assembly, step 3 (y000137), EC 2.3.-.-
   6-(alpha-D-glucosaminyl)-1-phosphatidyl-1D-myo-inositol + palmitoyl-CoA ⇌ 6-(alpha-D-glucosaminyl)-O-acyl-1-phosphatidyl-1D-myo-inositol + CoA  (endoplasmic reticulum)
   Genes: YALI0C23793g
   Evidence: PMID 12714589
   Note: Reaction included due to orthology and bidirectional BLAST with S. cerevisiae gene, added by getModelFromHomology

3. GPI-anchor assembly, step 5 (y000519), EC 2.4.1.-
   6-(alpha-D-glucosaminyl)-O-acyl-1-phosphatidyl-1D-myo-inositol + dolichyl D-mannosyl phosphate ⇌ 6-O-[alpha-D-mannosyl-(1-4)-alpha-D-glucosaminyl]-O-acyl-1-phosphatidyl-1D-myo-inositol + dolichyl phosphate  (endoplasmic reticulum)
   Genes: YALI0E17391g and YALI0A20922g
   Evidence: PMID 11102867
   Note: Reaction included due to orthology and bidirectional BLAST with S. cerevisiae gene, added by getModelFromHomology, manual curated grRules

4. GPI-anchor assembly, step 6 (y000520), EC 2.-.-.-
   6-O-[alpha-D-mannosyl-(1-4)-alpha-D-glucosaminyl]-O-acyl-1-phosphatidyl-1D-myo-inositol + phosphatidylethanolamine ⇌ 6-O-{2-O-[(2-aminoethyl)phosphoryl]-alpha-D-mannosyl-(1-4)-alpha-D-glucosaminyl}-O-acyl-1-phosphatidyl-1D-myo-inositol  (endoplasmic reticulum)
   Genes: YALI0F20570g
   Evidence: PMID 11102867
   Note: Reaction included due to orthology and bidirectional BLAST with S. cerevisiae gene, added by getModelFromHomology

5. GPI-anchor assembly, step 7 (y000521), EC 2.4.1.-
   6-O-{2-O-[(2-aminoethyl)phosphoryl]-alpha-D-mannosyl-(1-4)-alpha-D-glucosaminyl}-O-acyl-1-phosphatidyl-1D-myo-inositol + dolichyl D-mannosyl phosphate ⇌ 6-O-{alpha-D-mannosyl-(1-6)-2-O-[(2-aminoethyl)phosphoryl]-alpha-D-mannosyl-(1-4)-alpha-D-glucosaminyl}-O-acyl-1-phosphatidyl-1D-myo-inositol + dolichyl phosphate  (endoplasmic reticulum)
   Genes: YALI0F11649g
   Evidence: PMID 15623507
   Note: Reaction curated in iYali4.0

6. GPI-anchor assembly, step 8 (y000522), EC 2.4.1.-
   6-O-{alpha-D-mannosyl-(1-6)-2-O-[(2-aminoethyl)phosphoryl]-alpha-D-mannosyl-(1-4)-alpha-D-glucosaminyl}-O-acyl-1-phosphatidyl-1D-myo-inositol + dolichyl D-mannosyl phosphate ⇌ 6-O-{alpha-D-mannosyl-(1-2)-alpha-D-mannosyl-(1-6)-2-O-[(2-aminoethyl)phosphoryl]-alpha-D-mannosyl-(1-4)-alpha-D-glucosaminyl}-O-acyl-1-phosphatidyl-1D-myo-inositol  (endoplasmic reticulum)
   Genes: YALI0D04202g
   Evidence: PMID 11102867
   Note: Reaction included due to orthology with S. cerevisiae gene, added by getModelFromHomology

7. GPI-anchor assembly, step 9 (y000523), EC 2.-.-.-
   6-O-{alpha-D-mannosyl-(1-2)-alpha-D-mannosyl-(1-6)-2-O-[(2-aminoethyl)phosphoryl]-alpha-D-mannosyl-(1-4)-alpha-D-glucosaminyl}-O-acyl-1-phosphatidyl-1D-myo-inositol + phosphatidylethanolamine ⇌ 6-[6-(2-aminoethylphosphoryl)-alpha-mannosyl-(1-6)-2-(2-aminoethylphosphoryl)-alpha-mannosyl-(1-6)-alpha-2-(2-aminoethylphosphoryl)mannosyl-(1-4)-alpha-glucosaminyl]-O-acyl-1-phosphatidyl-1D-myo-inositol + diglyceride  (endoplasmic reticulum)
   Genes: YALI0E03960g or YALI0E12089g
   Evidence: PMID 10793139
   Note: Reaction included due to orthology with S. cerevisiae gene, added by getModelFromHomology

Genes: YALI0C23793g, YALI0E21934g, YALI0E17391g, YALI0A20922g, YALI0F20570g, YALI0F11649g, YALI0D04202g, YALI0E03960g, YALI0E12089g